3-O-caffeoyl-1-methylquinic acid
Bos taurus, Comparative Toxicogenomics Database, MeSH C490257

3-O-caffeoyl-1-methylquinic acid results in increased expression of mRNA:
- FTH1, GAPDH, HMOX1 (PMID 14732289)

3-O-caffeoyl-1-methylquinic acid results in increased expression of protein:
- HMOX1 (PMID 14732289)

Interactions in context:
- [3-O-caffeoyl-1-methylquinic acid results in increased expression of FTH1 mRNA] which results in decreased susceptibility to tert-Butylhydroperoxide (PMID 14732289)
- Dactinomycin inhibits the reaction [3-O-caffeoyl-1-methylquinic acid results in increased expression of FTH1 mRNA] (PMID 14732289)
- [3-O-caffeoyl-1-methylquinic acid results in increased expression of HMOX1 mRNA] which results in decreased susceptibility to tert-Butylhydroperoxide (PMID 14732289)
- Acetylcysteine promotes the reaction [3-O-caffeoyl-1-methylquinic acid results in increased expression of HMOX1 mRNA] (PMID 14732289)
- Cycloheximide promotes the reaction [3-O-caffeoyl-1-methylquinic acid results in increased expression of HMOX1 mRNA] (PMID 14732289)
- Dactinomycin inhibits the reaction [3-O-caffeoyl-1-methylquinic acid results in increased expression of HMOX1 mRNA] (PMID 14732289)
- Dactinomycin inhibits the reaction [[3-O-caffeoyl-1-methylquinic acid results in increased expression of HMOX1 mRNA] which results in decreased susceptibility to tert-Butylhydroperoxide] (PMID 14732289)
